Pgf (MGI:MGI:105095)
GO-CAM causal activity model. Organism: Mus musculus.

Annotated activities:
- Pgf acts causally upstream of or within regulation of morphogenesis of a branching structure [direct assay: PMID 13678594]
- Pgf acts causally upstream of or within branching involved in ureteric bud morphogenesis [direct assay: PMID 13678594]
Other statements:
- Pgf (located in extracellular region) [direct assay: PMID 25184477]
- Pgf (located in extracellular region) [sequence orthology: PMID 10575000]